A KEGG ortholog group

The ortholog described above: uncharacterized protein
KEGG ortholog K09146

Genes in model organisms:
  Mycobacterium tuberculosis H37Rv: Rv1632c
